# S-sulfo-L-cysteine synthase (O-acetyl-L-serine-dependent)
EC 2.5.1.144
Class: Transferases > Transferring alkyl or aryl groups, other than methyl groups > Transferring alkyl or aryl groups, other than methyl groups (only sub-subclass identified to date)
Systematic name: O-acetyl-L-serine:thiosulfate 2-amino-2-carboxyethyltransferase
Also called: cysteine synthase B; cysM (gene name); CS26 (gene name)

## Reaction
  O-acetyl-L-serine + thiosulfate = S-sulfo-L-cysteine + acetate

## Reactions in KEGG
  O-Acetyl-L-serine + Thiosulfate <=> S-Sulfo-L-cysteine + Acetate (R03132)

## Substrates
  O-acetyl-L-serine; thiosulfate

## Products
  S-sulfo-L-cysteine; acetate

## Pathways
  Cysteine and methionine metabolism (map00270)
  Metabolic pathways (map01100)

## Comment
  In plants, the activity is catalysed by a chloroplastic enzyme that plays an important role in chloroplast function and is essential for light-dependent redox regulation within the chloroplast. The bacterial enzyme also catalyses the activity of EC 2.5.1.47, cysteine synthase. cf. EC 2.8.5.1, S-sulfo-L-cysteine synthase (3-phospho-L-serine-dependent).

## Orthologs
  S-sulfo-L-cysteine synthase (O-acetyl-L-serine-dependent) (cysM, K12339): E. coli cysM
  S-sulfo-L-cysteine synthase (O-acetyl-L-serine-dependent) (CS26, K22846): Arabidopsis CS26

## History
  EC 2.5.1.144 created 2018

## References
  Hensel G and Truper HG. O-Acetylserine sulfhydrylase and S-sulfocysteine synthase activities of Rhodospirillum tenue. Arch Microbiol 134:227-32 (1983) PMID:6615127
  Nakamura T et al. Enzymatic proof for the identity of the S-sulfocysteine synthase and cysteine synthase B of Salmonella typhimurium. J Bacteriol 158:1122-7 (1984) PMID:6373737
  Bermudez MA et al. Arabidopsis S-sulfocysteine synthase activity is essential for chloroplast function and long-day light-dependent redox control. Plant Cell 22:403-16 (2010) PMID:20179139
  Bermudez MA et al. Photosynthetic adaptation to length of day is dependent on S-sulfocysteine synthase activity in the thylakoid lumen. Plant Physiol 160:274-88 (2012) PMID:22829322
  Gotor C and Romero LC. S-sulfocysteine synthase function in sensing chloroplast redox status. Plant Signal Behav 8:e23313 (2013) PMID:23333972
